Positioning NFKB in multiple myeloma
Positioning NF-κB in multiple myeloma. Bernard Klein. Blood. ;115(17):3422-3424. PMC2997801, F1

They result in aberrant activation of non-canonical and canonical NF-κB pathway that together with other signaling pathway activation (JAK/STAT, MAPkinase, PI3K/AKT) trigger myeloma cell survival, proliferation and drug resistance.

Automatic matches of the figure's words to Homo sapiens gene names (unchecked): IGF1, IGF1R, LTBR, CD40, CYLD, TRAF3, TRAF2, PI3, STAT3
